Cytochrome P450 2A6 (CYP2A6, UniProt P11509)

Organism: Homo sapiens
EC: 1.14.13.-

Reactions catalysed
Acetaminophen + NAD => NAPQI + NADH

Function
Exhibits a high coumarin 7-hydroxylase activity. Can act in the hydroxylation of the anti-cancer drugs cyclophosphamide and ifosphamide. Competent in the metabolic activation of aflatoxin B1. Constitutes the major nicotine C-oxidase. Acts as a 1,4-cineole 2-exo-monooxygenase. Possesses low phenacetin O-deethylation activity.